# SCN3B
Organism: Homo sapiens
Identifier: Q9NY72
Protein name: Sodium channel regulatory subunit beta-3

Regulation collected from pathway and interaction resources:
TP53 (Cellular tumor antigen p53) activates SCN3B [SPIKE, Wang; PMID 18431400]
TP53 (Cellular tumor antigen p53) regulates transcription of SCN3B [DoRothEA-reviews, PAZAR, DoRothEA confidence A; PMID 18431400]
Binding partners, no direction known: ARV1 [HINT, HuRI, IntAct; PMID 33961781, 32296183]; ATP13A1 [HINT, HuRI; PMID 33961781]; ERG28 [HINT, HuRI, IntAct; PMID 33961781, 32296183]; SFXN3 [HINT, IntAct; PMID 33961781, 32296183]; TMBIM6 [HuRI, IntAct; PMID 32296183]; TMPPE [HuRI, IntAct; PMID 32296183]

Intercellular roles and location: cell surface, extracellular, intracellular, ion channel, plasma membrane, plasma membrane transmembrane, transmembrane, transmembrane predicted, transporter